Organism: Heliobacterium modesticaldum (strain ATCC 51547 / Ice1)

Sub-pathway: acetyl-CoA from acetate
Step 1 of 2: Acetate kinase, gene ackA (Helmi_20880), UniProt B0TGV2, EC 2.7.2.1
  acetate + ATP = acetyl phosphate + ADP [RHEA:11352]
  Cofactors: Mg(2+), Mn(2+)
  Location: Cytoplasm
  Evidence for the pathway: by sequence model

Pathway: acetyl-CoA biosynthesis (metabolic intermediate biosynthesis) in Heliobacterium modesticaldum (strain ATCC 51547 / Ice1).
